Pathway figure: Potential role of VNN1 in inflammation
Paper: Revealing VNN1: An Emerging and Promising Target for Inflammation and Redox Balance. Linxi Lv, et al. Immun Inflamm Dis. 2025 Oct;13(10). PMC12521874, F2
Automatic matches of the figure's words to Homo sapiens gene names (unchecked): GSDMD, TLR4, VNN1, EGF, EGFR, BAX, MTOR, NLRP3

Caption: Schematic diagram of the potential role of VNN1 in inflammation. (A) Pro‐inflammatory regulation: Upregulation of VNN1 potentially promotes the activation of NF‐κB and the NLRP3 inflammasome, leading to the release of IL‐1β, IL‐6, and TNF‐α. (B) Lipid metabolism reprogramming: VNN1 affects intracellular lipid homeostasis through PPARα/γ‐dependent pathways, influencing fatty acid oxidation and lipid droplet accumulation. (C) Redox imbalance: Excessive cysteamine depletes glutathione reserves by reducing the GSH/GSSG ratio, thereby exacerbating oxidative stress. (D) Cell fate determination: VNN1 influences the balance of survival‐proliferation‐apoptosis through interactions with the PI3K/Akt and MAPK signaling cascades
